Organism: Homo sapiens
Source: UbiBrowser, known E3 ligase substrates

Substrates (100):
- BCL10 (BCL10 immune signaling adaptor): PMID 15082780
- ADRB2 (adrenoceptor beta 2): PMID 18544533
- IGF1R (insulin like growth factor 1 receptor): PMID 18286479
- SCN5A (sodium voltage-gated channel alpha subunit 5): PMID 15217910
- PSMD4 (proteasome 26S subunit ubiquitin receptor, non-ATPase 4): PMID 19240029
- TBK1 (TANK binding kinase 1): PMID 34257412
- SLC9A1 (solute carrier family 9 member A1): PMID 20855896
- TMIGD2 (transmembrane and immunoglobulin domain containing 2): PMID 33962630
- RAPGEF2 (Rap guanine nucleotide exchange factor 2): PMID 11598133
- AKT1 (AKT serine/threonine kinase 1): PMID 23195959
- NDFIP2 (Nedd4 family interacting protein 2): PMID 15252135
- GGA3 (golgi associated, gamma adaptin ear containing, ARF binding protein 3): PMID 17116753
- SYK (spleen associated tyrosine kinase): PMID 11046148
- DTX1 (deltex E3 ubiquitin ligase 1): PMID 15620649
- NDFIP1 (Nedd4 family interacting protein 1): PMID 20962770
- TNK2 (tyrosine kinase non receptor 2): PMID 19144635
- AR (androgen receptor): PMID 18703514
- KDR (kinase insert domain receptor): PMID 15060076
- WBP2 (WW domain binding protein 2): PMID 26371805
- DCUN1D1 (defective in cullin neddylation 1 domain containing 1): PMID 21813641
- PPARG (peroxisome proliferator activated receptor gamma): PMID 23549616
- NEDD4 (NEDD4 E3 ubiquitin protein ligase): PMID 18772139
- PIK3C3 (phosphatidylinositol 3-kinase catalytic subunit type 3): PMID 32101753
- SAV1 (salvador family WW domain containing protein 1): PMID 25692647
- LAPTM5 (lysosomal protein transmembrane 5): PMID 19953087
- LGR4 (leucine rich repeat containing G protein-coupled receptor 4): PMID 31867777
- SPRY2 (sprouty RTK signaling antagonist 2): PMID 19864419
- SCNN1B (sodium channel epithelial 1 subunit beta): PMID 19953087
- THOC1 (THO complex subunit 1): PMID 23460917
- RNF7 (ring finger protein 7): PMID 25216516
- KRAS (KRas proto-oncogene, GTPase): PMID 24746824
- MYCN (MYCN proto-oncogene, bHLH transcription factor): PMID 23175188
- AP1G2 (adaptor related protein complex 1 subunit gamma 2): PMID 18772139
- ERRFI1 (ERBB receptor feedback inhibitor 1): PMID 27557663
- NRAS (NRAS proto-oncogene, GTPase): PMID 24746824
- NTRK1 (neurotrophic receptor tyrosine kinase 1): PMID 22199232
- MLANA (melan-A): PMID 15703212
- KLF15 (KLF transcription factor 15): PMID 33687156
- AKT2 (AKT serine/threonine kinase 2): PMID 23195959
- HRAS (HRas proto-oncogene, GTPase): PMID 24746824
- NOTCH1 (notch receptor 1): PMID 15620649
- HGS (hepatocyte growth factor-regulated tyrosine kinase substrate): PMID 12230472
- RAP2A (RAP2A, member of RAS oncogene family): PMID 28405688
- XIAP (X-linked inhibitor of apoptosis): PMID 31383789
- APPL1 (adaptor protein, phosphotyrosine interacting with PH domain and leucine zipper 1): PMID 21320486
- SLC31A1 (solute carrier family 31 member 1): PMID 34278744
- APOBEC3G (apolipoprotein B mRNA editing enzyme catalytic subunit 3G): PMID 15581898
- SPDYA (speedy/RINGO cell cycle regulator family member A): PMID 19054764
- PAX7 (paired box 7): PMID 26304770
- GJA1 (gap junction protein alpha 1): PMID 19835873
- PTEN (phosphatase and tensin homolog): PMID 18498243
- POLR2A (RNA polymerase II subunit A): PMID 10490634
- H3C1 (H3 clustered histone 1): PMID 28300060
- EPS15 (epidermal growth factor receptor pathway substrate 15): PMID 17013377
- X: PMID 33767993
- LGR5 (leucine rich repeat containing G protein-coupled receptor 5): PMID 31867777
- PROM1 (prominin 1): PMID 29760280
- IFITM3 (interferon induced transmembrane protein 3): PMID 26263374
- MAF (MAF bZIP transcription factor): PMID 29467225
- CDKN1A (cyclin dependent kinase inhibitor 1A): PMID 31831018
- FGFR1 (fibroblast growth factor receptor 1): PMID 21765395
- F2R (coagulation factor II thrombin receptor): PMID 26391660
- ERBB3 (erb-b2 receptor tyrosine kinase 3): PMID 24662824
- ABCB1 (ATP binding cassette subfamily B member 1): PMID 26006083
- MYC (MYC proto-oncogene, bHLH transcription factor): PMID 23175188
- BRAT1 (BRCA1 associated ATM activator 1): PMID 22199232
- LAPTM4A (lysosomal protein transmembrane 4 alpha): PMID 34297722
- XPO1 (exportin 1): PMID 31326389
- TSG101 (tumor susceptibility 101): PMID 15126635
- KIF26B (kinesin family member 26B): PMID 22768111
- EGFR (epidermal growth factor receptor): PMID 20086093
- N4BP1 (NEDD4 binding protein 1): PMID 17114934
- GRIN2D (glutamate ionotropic receptor NMDA type subunit 2D): PMID 23639431
- TTYH2 (tweety family member 2): PMID 18577513
- TNFRSF18 (TNF receptor superfamily member 18): PMID 31824170
- SLC6A3 (solute carrier family 6 member 3): PMID 20051513
- GUCD1 (guanylyl cyclase domain containing 1): PMID 24743017
- AMOT (angiomotin): PMID 22385262
- LYN (LYN proto-oncogene, Src family tyrosine kinase): PMID 10683340
- IRS2 (insulin receptor substrate 2): PMID 28126338
- LATS1 (large tumor suppressor kinase 1): PMID 24107629
- SQSTM1 (sequestosome 1): PMID 29021346
- TFG (trafficking from ER to golgi regulator): PMID 33176158
- SCNN1G (sodium channel epithelial 1 subunit gamma): PMID 17013377
- BECN1 (beclin 1): PMID 21936852
- ERBB4 (erb-b2 receptor tyrosine kinase 4): PMID 19193720
- GRIA1 (glutamate ionotropic receptor AMPA type subunit 1): PMID 21148011
- SNCA (synuclein alpha): PMID 21953697
- SRC (SRC proto-oncogene, non-receptor tyrosine kinase): PMID 12907674
- RNF11 (ring finger protein 11): PMID 19953087
- PCDH17 (protocadherin 17): PMID 38145746
- PDCD6IP (programmed cell death 6 interacting protein): PMID 20519395
- PIP5K1A (phosphatidylinositol-4-phosphate 5-kinase type 1 alpha): PMID 29851245
- MTMR4 (myotubularin related protein 4): PMID 19125695
- SAG (S-antigen visual arrestin): PMID 25216516
- SLC1A1 (solute carrier family 1 member 1): PMID 18539596
- AKT3 (AKT serine/threonine kinase 3): PMID 23195959
- DVL2 (dishevelled segment polarity protein 2): PMID 31867777
- ANXA13 (annexin A13): PMID 10871286
- MDM2 (MDM2 proto-oncogene): PMID 24413081

E3 family: HECT
E3 ubiquitin ligase: NEDD4 (NEDD4 E3 ubiquitin protein ligase)
